msi2b (ZFIN:ZDB-GENE-040426-1268)
GO-CAM causal activity model. Organism: Danio rerio.

Annotated activities:
- msi2b acts causally upstream of or within olfactory bulb development [PMID 24420905]